One subsystem of RECON1, a genome-scale metabolic model of Homo sapiens: 67 reactions and 59 genes.

1. Inositol-1,3,4,6-tetrakisphosphate 5-kinase, nucleus
   ATP + 1D-myo-Inositol 1,3,4,6-tetrakisphosphate => ADP + H+ + 1D myo Inositol 1 3 4 5 6 pentakisphosphate  (nucleus)
   Genes: IPMK
   MetaNetX MNXR100888

2. Myo Inositol 1 phosphate synthase, EC 5.5.1.4
   D-Glucose 6-phosphate => 1D-myo-Inositol 1-phosphate  (cytosol)
   Genes: ISYNA1
   MetaNetX MNXR101571

3. Myo-inositol 1-phosphatase, EC 3.1.3.25
   H2O + 1D-myo-Inositol 1-phosphate => Myo-Inositol + Phosphate  (cytosol)
   Genes: IMPA2 or IMPA1
   Rhea 27670, 27671; KEGG R01185; MetaNetX MNXR101570

4. Myo-Inositol:oxygen oxidoreductase, EC 1.13.99.1
   Myo-Inositol + O2 => D-Glucuronate + H2O + H+  (cytosol)
   Genes: MIOX
   Rhea 23697, 23696; KEGG R01184; MetaNetX MNXR100839

5. Inositol-3,4,5,6-tetrakisphosphate 1-kinase
   ATP + 1D-myo-Inositol 3,4,5,6-tetrakisphosphate => ADP + H+ + 1D myo Inositol 1 3 4 5 6 pentakisphosphate  (cytosol)
   MetaNetX MNXR100887

6. Inositol-1,3,4,5,6-pentakisphosphate 2-kinase
   ATP + 1D myo Inositol 1 3 4 5 6 pentakisphosphate => ADP + H+ + Myo-Inositol hexakisphosphate  (cytosol)
   MetaNetX MNXR100877

7. Phosphatidylinositol-5-phosphate 3-kinase, endoplasmic reticulum
   ATP + 1-Phosphatidyl-1D-myo-inositol 5-phosphate (Homo sapiens) => ADP + H+ + Phosphatidylinositol-3,5-bisphosphate (Homo sapiens)  (endoplasmic reticulum)
   Genes: PIK3C2B
   MetaNetX MNXR102816

8. Phosphatidylinositol 3-kinase, endoplasmic reticulum
   ATP + Phosphatidylinositol (homo sapiens) => ADP + H+ + 1-Phosphatidyl-1D-myo-inositol 3-phosphate (Homo sapiens)  (endoplasmic reticulum)
   Genes: PIK3C2B
   MetaNetX MNXR102823

9. Phosphatidylinositol 4-phosphate 3-kinase, endoplasmic reticulum
   ATP + 1-Phosphatidyl-1D-myo-inositol 4-phosphate (Homo sapiens) => ADP + H+ + Phosphatidylinositol-3,4-bisphosphate (Homo sapiens)  (endoplasmic reticulum)
   Genes: PIK3C2B
   MetaNetX MNXR102746

10. 5 diphosphoinositol 1 2 3 4 6 pentakisphosphate diphosphohydrolase, EC 3.6.1.52
   H2O + 5 Diphosphoinositol pentakisphosphate => H+ + Myo-Inositol hexakisphosphate + Phosphate  (cytosol)
   Genes: IP6K1 or IP6K1 or IP6K3
   KEGG R05779; MetaNetX MNXR103044

11. 5-diphosphoinositol-1,2,3,4,6-pentakisphosphate diphosphohydrolase, nuclear, EC 3.6.1.52
   H2O + 5 Diphosphoinositol pentakisphosphate => H+ + Myo-Inositol hexakisphosphate + Phosphate  (nucleus)
   Genes: IP6K2 or IP6K2 or IP6K2 or IP6K2 or IP6K3 or IP6K2 or IP6K1 or IP6K2 or IP6K1
   KEGG R05779; MetaNetX MNXR103044

12. Diphosphoinositol 1 3 4 6 tetrakisphosphate diphosphohydrolase
   H2O + Diphosphoinositol tetrakisphosphate => H+ + 1D myo Inositol 1 3 4 5 6 pentakisphosphate + Phosphate  (cytosol)
   Genes: IP6K1 or IP6K3 or IP6K1
   MetaNetX MNXR138711

13. Diphosphoinositol-1,3,4,6-tetrakisphosphate diphosphohydrolase, nucleus
   H2O + Diphosphoinositol tetrakisphosphate => H+ + 1D myo Inositol 1 3 4 5 6 pentakisphosphate + Phosphate  (nucleus)
   Genes: IP6K2 or IP6K1 or IP6K3 or IP6K2 or IP6K2 or IP6K1 or IP6K2 or IP6K2 or IP6K2
   MetaNetX MNXR138711

14. Inositol 1 3 4 5 triphosphate 6 kinase  nucleus
   ATP + 1D myo Inositol 1 3 4 5 tetrakisphosphate => ADP + H+ + 1D myo Inositol 1 3 4 5 6 pentakisphosphate  (nucleus)
   Genes: IPMK
   MetaNetX MNXR101558

15. D-myo-Inositol 1,3,4,5-tetrakisphosphate 5-phosphohydrolase
   H2O + 1D myo Inositol 1 3 4 5 tetrakisphosphate => 1D-myo-Inositol 1,3,4-trisphosphate + Phosphate  (cytosol)
   Genes: INPP5J or INPPL1 or INPP5D or INPP5A or SYNJ1 or INPP5J or INPP5B or SYNJ1 or INPP5E
   MetaNetX MNXR100889

16. Inositol-1,3,4-trisphosphate 4-phosphatase, EC 3.1.3.66
   H2O + 1D-myo-Inositol 1,3,4-trisphosphate => 1D-myo-Inositol 1,3-bisphosphate + Phosphate  (cytosol)
   MetaNetX MNXR101560

17. Inositol-1,3-bisphosphate 3-phosphatase, EC 3.1.3.64
   H2O + 1D-myo-Inositol 1,3-bisphosphate => 1D-myo-Inositol 1-phosphate + Phosphate  (cytosol)
   MetaNetX MNXR101563

18. ATP:1D-myo-inositol-1,3,4-trisphosphate 6-phosphotransferase, EC 2.7.1.159
   ATP + 1D-myo-Inositol 1,3,4-trisphosphate => ADP + H+ + 1D-myo-Inositol 1,3,4,6-tetrakisphosphate  (cytosol)
   MetaNetX MNXR101561

19. D-myo-Inositol 1,3,4-trisphosphate 1-phosphohydrolase, EC 3.1.3.57
   H2O + 1D-myo-Inositol 1,3,4-trisphosphate => 1D-myo-Inositol 3,4-bisphosphate + Phosphate  (cytosol)
   Genes: INPP1
   MetaNetX MNXR101562

20. D-myo-Inositol-3,4-bisphosphate 4-phosphohydrolase, EC 3.1.3.66
   H2O + 1D-myo-Inositol 3,4-bisphosphate => 1D-myo-Inositol 3-phosphate + Phosphate  (cytosol)
   Genes: INPP4B or INPP4A or INPP4A
   MetaNetX MNXR100776

21. 1D-myo-Inositol 3-phosphate phosphohydrolase, EC 3.1.3.25
   H2O + 1D-myo-Inositol 3-phosphate => Myo-Inositol + Phosphate  (cytosol)
   Genes: IMPA1 or IMPA2
   Rhea 30742, 30739; KEGG R01187; MetaNetX MNXR101574

22. Inositol 1 4 5 6  tetrakisphosphate 3 kinase  nucleus
   ATP + 1D myo Inositol 1 4 5 6 tetrakisphosphate => ADP + H+ + 1D myo Inositol 1 3 4 5 6 pentakisphosphate  (nucleus)
   Genes: IPMK
   MetaNetX MNXR95817

23. Inositol 1 4 5 triphosphate 6 kinase  nucleus
   ATP + 1D myo Inositol 1 4 5 trisphosphate => ADP + H+ + 1D myo Inositol 1 4 5 6 tetrakisphosphate  (nucleus)
   Genes: IPMK
   MetaNetX MNXR95818

24. Inositol-1,4,5-trisphosphate 3-kinase
   ATP + 1D myo Inositol 1 4 5 trisphosphate => ADP + H+ + 1D myo Inositol 1 3 4 5 tetrakisphosphate  (cytosol)
   Genes: ITPKB or ITPKA or ITPKC
   MetaNetX MNXR101564

25. Inositol 1 4 5 trisphosphate 3 kinase  nucleus
   ATP + 1D myo Inositol 1 4 5 trisphosphate => ADP + H+ + 1D myo Inositol 1 3 4 5 tetrakisphosphate  (nucleus)
   Genes: IPMK
   MetaNetX MNXR101564

26. D-myo-Inositol-1,4,5-trisphosphate 5-phosphohydrolase
   H2O + 1D myo Inositol 1 4 5 trisphosphate => 1D-myo-Inositol 1,4-bisphosphate + Phosphate  (cytosol)
   Genes: INPP5J or SYNJ1 or INPP5B or INPP5E or SYNJ1 or INPPL1 or INPP5J or INPP5A or INPP5D
   MetaNetX MNXR101565

27. Inositol-1,4-bisphosphate 4-phosphatase
   H2O + 1D-myo-Inositol 1,4-bisphosphate => 1D-myo-Inositol 1-phosphate + Phosphate  (cytosol)
   MetaNetX MNXR101567

28. D-myo-Inositol-1,4-bisphosphate 1-phosphohydrolase, EC 3.1.3.57
   H2O + 1D-myo-Inositol 1,4-bisphosphate => 1D-myo-Inositol 4-phosphate + Phosphate  (cytosol)
   Genes: INPP1
   MetaNetX MNXR101568

29. 1D-myo-Inositol 4-phosphate phosphohydrolase, EC 3.1.3.25
   H2O + 1D-myo-Inositol 4-phosphate => Myo-Inositol + Phosphate  (cytosol)
   Genes: IMPA2 or IMPA1
   Rhea 30738, 30735; KEGG R01186; MetaNetX MNXR101579

30. Phosphatidylinositol-3,4,5-trisphosphate 3-phosphatase
   H2O + Phosphatidylinositol-3,4,5-trisphosphate (Homo sapiens) => Phosphatidylinositol 4,5-bisphosphate (Homo sapiens) + Phosphate  (cytosol)
   Genes: PTEN
   MetaNetX MNXR102661

31. Phosphatidylinositol 4,5-bisphosphate 3-kinase
   ATP + Phosphatidylinositol 4,5-bisphosphate (Homo sapiens) => ADP + H+ + Phosphatidylinositol-3,4,5-trisphosphate (Homo sapiens)  (cytosol)
   Genes: (PIK3CA and PIK3R1) or (PIK3CD and PIK3R1) or (PIK3CA and PIK3R1) or (PIK3CG and PIK3R5) or (PIK3CA and PIK3R3) or (PIK3R2 and PIK3CD) or (PIK3R2 and PIK3CA) or (PIK3CB and PIK3R1) or (PIK3R1 and PIK3CB) or (HCST and PIK3CG) or (PIK3R3 and PIK3CB) or (PIK3R1 and PIK3CD) or (PIK3CD and PIK3R1) or (PIK3CD and PIK3R3) or (PIK3CB and PIK3R1) or (PIK3R1 and PIK3CA) or (PIK3CB and PIK3R2)
   MetaNetX MNXR102714

32. Phosphatidylinositol-3,4,5-trisphosphate 5-phosphatase
   H2O + Phosphatidylinositol-3,4,5-trisphosphate (Homo sapiens) => Phosphatidylinositol-3,4-bisphosphate (Homo sapiens) + Phosphate  (cytosol)
   Genes: SYNJ1 or SYNJ2 or INPP5E or INPP5J or SYNJ1 or INPP5J or INPPL1 or INPP5D or INPP5B or INPP5A
   MetaNetX MNXR102678

33. Phosphatidylinositol 3,4-bisphosphate 5-kinase
   ATP + Phosphatidylinositol-3,4-bisphosphate (Homo sapiens) => ADP + H+ + Phosphatidylinositol-3,4,5-trisphosphate (Homo sapiens)  (cytosol)
   Genes: PIP5K1C or PIP5K1B or PIP5K1A
   MetaNetX MNXR102684

34. Phosphatidylinositol-4,5-bisphosphate 4-phosphatase
   H2O + Phosphatidylinositol 4,5-bisphosphate (Homo sapiens) => 1-Phosphatidyl-1D-myo-inositol 5-phosphate (Homo sapiens) + Phosphate  (cytosol)
   MetaNetX MNXR102716

35. Phosphatidylinositol-5-phosphate 3-kinase
   ATP + 1-Phosphatidyl-1D-myo-inositol 5-phosphate (Homo sapiens) => ADP + H+ + Phosphatidylinositol-3,5-bisphosphate (Homo sapiens)  (cytosol)
   Genes: (PIK3CD and PIK3R2) or (PIK3R1 and PIK3CD) or (PIK3CA and PIK3R1) or (PIK3CB and PIK3R1) or (PIK3CB and PIK3R1) or (PIK3CG and PIK3R5) or (PIK3CA and PIK3R3) or (PIK3CA and PIK3R1) or (PIK3CB and PIK3R2) or PIK3C2G or (PIK3R1 and PIK3CB) or (PIK3R3 and PIK3CD) or (PIK3R3 and PIK3CB) or PIK3C3 or PIK3C2B or (PIK3CA and PIK3R2) or PIK3C2A or (PIK3CG and HCST) or (PIK3R1 and PIK3CD) or (PIK3CA and PIK3R1) or (PIK3CD and PIK3R1)
   MetaNetX MNXR102816

36. Phosphatidylinositol-3,5-bisphosphate 3-phosphatase
   H2O + Phosphatidylinositol-3,5-bisphosphate (Homo sapiens) => 1-Phosphatidyl-1D-myo-inositol 5-phosphate (Homo sapiens) + Phosphate  (cytosol)
   Genes: MTMR3 or MTMR3 or MTMR3
   MetaNetX MNXR102702

37. Phosphatidylinositol-5-phosphate 4-kinase
   ATP + 1-Phosphatidyl-1D-myo-inositol 5-phosphate (Homo sapiens) => ADP + H+ + Phosphatidylinositol 4,5-bisphosphate (Homo sapiens)  (cytosol)
   Genes: PI4K2A or PI4KB or PI4KA
   MetaNetX MNXR102818

38. Phosphatidylinositol-4,5-bisphosphate 5-phosphatase
   H2O + Phosphatidylinositol 4,5-bisphosphate (Homo sapiens) => 1-Phosphatidyl-1D-myo-inositol 4-phosphate (Homo sapiens) + Phosphate  (cytosol)
   Genes: OCRL or SYNJ1 or OCRL or SYNJ1 or SYNJ2 or INPP5B or INPP5E
   MetaNetX MNXR102718

39. Phosphatidylinositol 4-phosphate phospholipase C
   H2O + 1-Phosphatidyl-1D-myo-inositol 4-phosphate (Homo sapiens) => Diacylglycerol (homo sapiens) + H+ + 1D-myo-Inositol 1,4-bisphosphate  (cytosol)
   Genes: PLCB4 or PLCXD2 or PLCG1 or PLCB2 or PLCD3 or PLCG2 or PLCZ1 or PLCG1 or PLCD4 or PLCH2 or PLCH1 or PLCL1 or PLCD1 or PLCB1 or PLCB1 or PLCB4 or PLCE1 or PLCB3
   MetaNetX MNXR102790

40. Phosphatidylinositol-4-phosphate 4-phosphatase
   H2O + 1-Phosphatidyl-1D-myo-inositol 4-phosphate (Homo sapiens) => Phosphatidylinositol (homo sapiens) + Phosphate  (cytosol)
   MetaNetX MNXR102763

41. Phosphatidylinositol 3-kinase
   ATP + Phosphatidylinositol (homo sapiens) => ADP + H+ + 1-Phosphatidyl-1D-myo-inositol 3-phosphate (Homo sapiens)  (cytosol)
   Genes: (PIK3R2 and PIK3CD) or (PIK3R2 and PIK3CB) or (PIK3CA and PIK3R1) or (PIK3R3 and PIK3CA) or (PIK3R5 and PIK3CG) or (PIK3R1 and PIK3CB) or (PIK3R1 and PIK3CB) or (PIK3R1 and PIK3CA) or (PIK3R1 and PIK3CD) or (PIK3R2 and PIK3CA) or PIK3C2B or (HCST and PIK3CG) or PIK3C2A or (PIK3CB and PIK3R3) or (PIK3CD and PIK3R3) or PIK3C3 or (PIK3R1 and PIK3CB) or PIK3C2G or (PIK3R1 and PIK3CD) or (PIK3CA and PIK3R1) or (PIK3CD and PIK3R1)
   MetaNetX MNXR102823

42. Phosphatidylinositol 3-phosphate 4-kinase
   ATP + 1-Phosphatidyl-1D-myo-inositol 3-phosphate (Homo sapiens) => ADP + H+ + Phosphatidylinositol-3,4-bisphosphate (Homo sapiens)  (cytosol)
   Genes: PIP5K1A or PIP5K1B or PIP5K1C or PI4K2A or PI4KA or PI4KB
   MetaNetX MNXR102706

43. Phosphatidylinositol 3-phosphate 5-kinase
   ATP + 1-Phosphatidyl-1D-myo-inositol 3-phosphate (Homo sapiens) => ADP + H+ + Phosphatidylinositol-3,5-bisphosphate (Homo sapiens)  (cytosol)
   Genes: PIP5K1A or PIP5K1B or PIP5K1C
   MetaNetX MNXR102709

44. Phosphatidylinositol-3-phosphate 3-phosphatase
   H2O + 1-Phosphatidyl-1D-myo-inositol 3-phosphate (Homo sapiens) => Phosphatidylinositol (homo sapiens) + Phosphate  (cytosol)
   Genes: MTMR3 or MTMR3 or MTMR3
   MetaNetX MNXR102704

45. Phosphatidylinositol 5-kinase
   ATP + Phosphatidylinositol (homo sapiens) => ADP + H+ + 1-Phosphatidyl-1D-myo-inositol 5-phosphate (Homo sapiens)  (cytosol)
   Genes: PIP5K1C or PIP5K1A or PIP5K1B
   MetaNetX MNXR102844

46. Phosphatidylinositol phospholipase C
   H2O + Phosphatidylinositol (homo sapiens) => Diacylglycerol (homo sapiens) + H+ + 1D-myo-Inositol 1-phosphate  (cytosol)
   Genes: PLCD4 or PLCG1 or PLCG2 or PLCB4 or PLCB1 or PLCE1 or PLCB3 or PLCH2 or PLCZ1 or PLCB4 or PLCD3 or PLCG1 or PLCB2 or PLCB1 or PLCXD2 or PLCH1 or PLCD1 or PLCL1
   MetaNetX MNXR102851

47. Phosphatidylinositol 4-phosphate 3-kinase
   ATP + 1-Phosphatidyl-1D-myo-inositol 4-phosphate (Homo sapiens) => ADP + H+ + Phosphatidylinositol-3,4-bisphosphate (Homo sapiens)  (cytosol)
   Genes: (PIK3R2 and PIK3CB) or (PIK3CA and PIK3R1) or (PIK3CD and PIK3R1) or (PIK3R1 and PIK3CB) or (PIK3R1 and PIK3CB) or (PIK3R3 and PIK3CB) or (PIK3R2 and PIK3CA) or (PIK3R3 and PIK3CD) or (PIK3R1 and PIK3CD) or (PIK3R1 and PIK3CA) or (PIK3R2 and PIK3CD) or PIK3C2G or (PIK3R1 and PIK3CB) or (PIK3CA and PIK3R1) or (PIK3CG and HCST) or (PIK3CD and PIK3R1) or PIK3C2B or (PIK3CA and PIK3R3) or (PIK3R5 and PIK3CG) or PIK3C2A
   MetaNetX MNXR102746

48. Phosphatidylinositol 4,5-bisphosphate phospholipase C
   H2O + Phosphatidylinositol 4,5-bisphosphate (Homo sapiens) => Diacylglycerol (homo sapiens) + H+ + 1D myo Inositol 1 4 5 trisphosphate  (cytosol)
   Genes: PLCH2 or PLCH1 or PLCL1 or PLCZ1 or PLCB4 or PLCD3 or PLCG1 or PLCXD2 or PLCB1 or PLCD1 or PLCG2 or PLCG1 or PLCB4 or PLCB1 or PLCE1 or PLCB2 or PLCB3 or PLCD4
   MetaNetX MNXR102727

49. Phosphatidylinositol-3,4,5-trisphosphate 3-phosphatase, nuclear
   H2O + Phosphatidylinositol-3,4,5-trisphosphate (Homo sapiens) => Phosphatidylinositol 4,5-bisphosphate (Homo sapiens) + Phosphate  (nucleus)
   Genes: PTEN
   MetaNetX MNXR102661

50. Phosphatidylinositol 4,5-bisphosphate 3-kinase, nuclear
   ATP + Phosphatidylinositol 4,5-bisphosphate (Homo sapiens) => ADP + H+ + Phosphatidylinositol-3,4,5-trisphosphate (Homo sapiens)  (nucleus)
   MetaNetX MNXR102714

51. Phosphatidylinositol-3,4,5-trisphosphate 5-phosphatase, nuclear
   H2O + Phosphatidylinositol-3,4,5-trisphosphate (Homo sapiens) => Phosphatidylinositol-3,4-bisphosphate (Homo sapiens) + Phosphate  (nucleus)
   MetaNetX MNXR102678

52. Phosphatidylinositol-3,4-bisphosphate 3-phosphatase, nuclear
   H2O + Phosphatidylinositol-3,4-bisphosphate (Homo sapiens) => 1-Phosphatidyl-1D-myo-inositol 4-phosphate (Homo sapiens) + Phosphate  (nucleus)
   MetaNetX MNXR102681

53. Phosphatidylinositol 4-phosphate phospholipase C, nucleus
   H2O + 1-Phosphatidyl-1D-myo-inositol 4-phosphate (Homo sapiens) => Diacylglycerol (homo sapiens) + H+ + 1D-myo-Inositol 1,4-bisphosphate  (nucleus)
   Genes: PLCB1 or PLCB1
   MetaNetX MNXR102790

54. Phosphatidylinositol 4-phosphate 3-kinase, nuclear
   ATP + 1-Phosphatidyl-1D-myo-inositol 4-phosphate (Homo sapiens) => ADP + H+ + Phosphatidylinositol-3,4-bisphosphate (Homo sapiens)  (nucleus)
   MetaNetX MNXR102746

55. Phosphatidylinositol-3,4-bisphosphate 4-phosphatase, nuclear
   H2O + Phosphatidylinositol-3,4-bisphosphate (Homo sapiens) => 1-Phosphatidyl-1D-myo-inositol 3-phosphate (Homo sapiens) + Phosphate  (nucleus)
   MetaNetX MNXR102683

56. Phosphatidylinositol-3-phosphate 3-phosphatase, nuclear
   H2O + 1-Phosphatidyl-1D-myo-inositol 3-phosphate (Homo sapiens) => Phosphatidylinositol (homo sapiens) + Phosphate  (nucleus)
   MetaNetX MNXR102704

57. Phosphatidylinositol 3-kinase, nuclear
   ATP + Phosphatidylinositol (homo sapiens) => ADP + H+ + 1-Phosphatidyl-1D-myo-inositol 3-phosphate (Homo sapiens)  (nucleus)
   MetaNetX MNXR102823

58. Phosphatidylinositol 3-phosphate 4-kinase, nuclear
   ATP + 1-Phosphatidyl-1D-myo-inositol 3-phosphate (Homo sapiens) => ADP + H+ + Phosphatidylinositol-3,4-bisphosphate (Homo sapiens)  (nucleus)
   MetaNetX MNXR102706

59. Phosphatidylinositol 3,4-bisphosphate 5-kinase, nuclear
   ATP + Phosphatidylinositol-3,4-bisphosphate (Homo sapiens) => ADP + H+ + Phosphatidylinositol-3,4,5-trisphosphate (Homo sapiens)  (nucleus)
   MetaNetX MNXR102684

60. Phosphatidylinositol 4-kinase, nuclear
   ATP + Phosphatidylinositol (homo sapiens) => ADP + H+ + 1-Phosphatidyl-1D-myo-inositol 4-phosphate (Homo sapiens)  (nucleus)
   MetaNetX MNXR102825

61. Phosphatidylinositol-4-phosphate 4-phosphatase, nuclear
   H2O + 1-Phosphatidyl-1D-myo-inositol 4-phosphate (Homo sapiens) => Phosphatidylinositol (homo sapiens) + Phosphate  (nucleus)
   MetaNetX MNXR102763

62. Phosphatidylinositol 5-kinase, nuclear
   ATP + Phosphatidylinositol (homo sapiens) => ADP + H+ + 1-Phosphatidyl-1D-myo-inositol 5-phosphate (Homo sapiens)  (nucleus)
   MetaNetX MNXR102844

63. Phosphatidylinositol-5-phosphate 4-kinase, nuclear
   ATP + 1-Phosphatidyl-1D-myo-inositol 5-phosphate (Homo sapiens) => ADP + H+ + Phosphatidylinositol 4,5-bisphosphate (Homo sapiens)  (nucleus)
   MetaNetX MNXR102818

64. Phosphatidylinositol-4,5-bisphosphate 5-phosphatase, nuclear
   H2O + Phosphatidylinositol 4,5-bisphosphate (Homo sapiens) => 1-Phosphatidyl-1D-myo-inositol 4-phosphate (Homo sapiens) + Phosphate  (nucleus)
   MetaNetX MNXR102718

65. Phosphatidylinositol 4-phosphate 5-kinase, nuclear
   ATP + 1-Phosphatidyl-1D-myo-inositol 4-phosphate (Homo sapiens) => ADP + H+ + Phosphatidylinositol 4,5-bisphosphate (Homo sapiens)  (nucleus)
   MetaNetX MNXR102765

66. Phosphatidylinositol 4,5-bisphosphate phospholipase C, nucleus
   H2O + Phosphatidylinositol 4,5-bisphosphate (Homo sapiens) => Diacylglycerol (homo sapiens) + H+ + 1D myo Inositol 1 4 5 trisphosphate  (nucleus)
   Genes: PLCB1 or PLCB1
   MetaNetX MNXR102727

67. Phosphatidylinositol phospholipase C, nucleus
   H2O + Phosphatidylinositol (homo sapiens) => Diacylglycerol (homo sapiens) + H+ + 1D-myo-Inositol 1-phosphate  (nucleus)
   Genes: PLCB1 or PLCB1
   MetaNetX MNXR102851

Subsystem: Inositol Phosphate Metabolism